Text mining of the figure suggests these Homo sapiens genes: MT-TA, SLA, PSTK

Caption: Schematic of selenoprotein synthesis. As reviewed in Section II.B, in order for UGA to encode for selenocysteine insertion and not translational termination, the selenoprotein mRNAs require a downstream stem loop structure, the SECIS. The SECIS element binds SBP-2, which in turn interacts with a selenocysteine-specific elongation factor, EFsec. EFsec also binds the selenocysteine tRNA (Sec-tRNASec) and promotes selenocysteine incorporation in the elongating protein by the ribosome at the UGA codon. An additional SECIS binding protein, L30, can displace SBP-2 and anchor the loaded SECIS complex to the ribosome. The role of SECp43 remains to be defined; however this protein has been shown either to interact directly with or facilitate the interaction between many components needed for selenoprotein synthesis. The recently defined mammalian pathway of selenocysteine synthesis is also illustrated in the lower part of the figure, with the tRNASec initially being misacylated with serine, which is then phosphorylated by phosphoseryl-tRNA[Ser]Sec kinase (PSTK). SLA then dephosphorylates this serine, which is then followed by acceptance of active selenium generated via SPS-2.
Paper: Cellular and Molecular Basis of Deiodinase-Regulated Thyroid Hormone Signaling. Balázs Gereben, et al. Endocr Rev. 2008 Dec;29(7):898-938. PMC2647704, F5
Pathway figure: Schematic of selenoprotein synthesis
